Deferoxamine (part 4 of 4)
Homo sapiens, Comparative Toxicogenomics Database, MeSH D003676

- Deferoxamine inhibits the reaction [[Paraquat results in increased detection of oxidative stress] which results in increased abundance of Reactive Oxygen Species], in A549 Cells (PMID 37507096)
- Deferoxamine inhibits the reaction [Streptonigrin results in increased DNA catabolic process], in Colon, Cell Line, Tumor (PMID 8615901)
- Deferoxamine results in increased DNA catabolic process, in HL-60 Cells (PMID 3312841)
- Deferoxamine results in decreased epithelial structure maintenance, in Retinal Pigment Epithelium, Cell Line (PMID 33962019)
- [Deferoxamine results in decreased epithelial structure maintenance] which results in increased transepithelial transport, in Retinal Pigment Epithelium, Cell Line (PMID 33962019)
- [[Deferoxamine results in decreased epithelial structure maintenance] which results in increased transepithelial transport] which results in increased transport of fluorescein-dextran, in Retinal Pigment Epithelium, Cell Line (PMID 33962019)
- [[Deferoxamine results in decreased epithelial structure maintenance] which results in increased transepithelial transport] which results in increased transport of Ions, in Retinal Pigment Epithelium, Cell Line (PMID 33962019)
- [Glucose co-treated with Deferoxamine] results in decreased epithelial structure maintenance, in Retinal Pigment Epithelium, Cell Line (PMID 33962019)
- [[Glucose co-treated with Deferoxamine] results in decreased epithelial structure maintenance] which results in increased transepithelial transport, in Retinal Pigment Epithelium, Cell Line (PMID 33962019)
- [[[Glucose co-treated with Deferoxamine] results in decreased epithelial structure maintenance] which results in increased transepithelial transport] which results in increased transport of fluorescein-dextran, in Retinal Pigment Epithelium, Cell Line (PMID 33962019)
- [[[Glucose co-treated with Deferoxamine] results in decreased epithelial structure maintenance] which results in increased transepithelial transport] which results in increased transport of Ions, in Retinal Pigment Epithelium, Cell Line (PMID 33962019)
- Melatonin inhibits the reaction [[Glucose co-treated with Deferoxamine] results in decreased epithelial structure maintenance], in Retinal Pigment Epithelium, Cell Line (PMID 33962019)
- Melatonin inhibits the reaction [[[Glucose co-treated with Deferoxamine] results in decreased epithelial structure maintenance] which results in increased transepithelial transport], in Retinal Pigment Epithelium, Cell Line (PMID 33962019)
- Melatonin inhibits the reaction [[[[Glucose co-treated with Deferoxamine] results in decreased epithelial structure maintenance] which results in increased transepithelial transport] which results in increased transport of fluorescein-dextran], in Retinal Pigment Epithelium, Cell Line (PMID 33962019)
- Melatonin inhibits the reaction [[[[Glucose co-treated with Deferoxamine] results in decreased epithelial structure maintenance] which results in increased transepithelial transport] which results in increased transport of Ions], in Retinal Pigment Epithelium, Cell Line (PMID 33962019)
- Deferoxamine inhibits the reaction [beryllium sulfate results in increased ferroptosis], in Bronchi, Epithelial Cells, Cell Line, Transformed (PMID 36843388)
- Deferoxamine inhibits the reaction [GPX4 protein affects ferroptosis], in Kidney, Cell Line, Tumor (PMID 24439385)
- Deferoxamine inhibits the reaction [isoalantolactone results in increased ferroptosis], in Esophagus, Epithelial Cells, Cell Line, Tumor (PMID 29800641)
- Deferoxamine inhibits the reaction [[Paraquat co-treated with Maneb] results in increased ferroptosis], in Dopaminergic Neurons, Cell Line, Tumor (PMID 30797899)
- Deferoxamine inhibits the reaction [[Cisplatin affects mitotic cell cycle] which affects G0 to G1 transition], in HCT116 Cells (PMID 34126102)
- Deferoxamine inhibits the reaction [[Doxorubicin affects mitotic cell cycle] which affects G0 to G1 transition], in HCT116 Cells (PMID 34126102)
- Deferoxamine inhibits the reaction [Artesunate results in decreased glutathione biosynthetic process], in Hepatic Stellate Cells, Cell Line (PMID 30551460)
- [Deferoxamine affects glutathione metabolic process] which results in decreased abundance of Glutathione, in HCT116 Cells (PMID 26945724)
- [Deferoxamine co-treated with 7,8-Dihydro-7,8-dihydroxybenzo(a)pyrene 9,10-oxide] affects glutathione metabolic process, in Neurons, Cell Line, Tumor (PMID 36450496)
- [[Deferoxamine co-treated with 7,8-Dihydro-7,8-dihydroxybenzo(a)pyrene 9,10-oxide] affects glutathione metabolic process] which results in decreased abundance of Glutathione, in Neurons, Cell Line, Tumor (PMID 36450496)
- Deferoxamine inhibits the reaction [[7,8-Dihydro-7,8-dihydroxybenzo(a)pyrene 9,10-oxide affects glutathione metabolic process] which results in decreased abundance of Glutathione], in Neurons, Cell Line, Tumor (PMID 36450496)
- Deferoxamine inhibits the reaction [[Firemaster BP-6 affects glutathione metabolic process] which results in decreased abundance of Glutathione], in Liver, Cell Line, Transformed (PMID 39934342)
- Deferoxamine inhibits the reaction [[sinpeinine A affects glutathione metabolic process] which results in decreased abundance of Glutathione], in HCT116 Cells (PMID 39551424)
- Deferoxamine inhibits the reaction [[sinpeinine A affects glutathione metabolic process] which results in decreased abundance of Glutathione], in HT29 Cells (PMID 39551424)
- Deferoxamine promotes the reaction [phenethyl isothiocyanate affects glutathione metabolic process], in HCT116 Cells (PMID 26945724)
- Deferoxamine promotes the reaction [[phenethyl isothiocyanate affects glutathione metabolic process] which results in decreased abundance of Glutathione], in HCT116 Cells (PMID 26945724)
- phenethyl isothiocyanate promotes the reaction [[Deferoxamine affects glutathione metabolic process] which results in decreased abundance of Glutathione], in HCT116 Cells (PMID 26945724)
- [Deferoxamine co-treated with 7,8-Dihydro-7,8-dihydroxybenzo(a)pyrene 9,10-oxide] results in decreased glutathione peroxidase activity, in Neurons, Cell Line, Tumor (PMID 36450496)
- Deferoxamine inhibits the reaction [7,8-Dihydro-7,8-dihydroxybenzo(a)pyrene 9,10-oxide results in decreased glutathione peroxidase activity], in Neurons, Cell Line, Tumor (PMID 36450496)
- Deferoxamine results in increased histone H3-K36 trimethylation, in MCF-7 Cells (PMID 23483119)
- Deferoxamine results in increased histone H3-K36 trimethylation, in Breast, Cell Line, Tumor (PMID 23483119)
- Deferoxamine results in increased histone H3-K4 dimethylation, in MCF-7 Cells (PMID 23483119)
- Deferoxamine results in increased histone H3-K4 dimethylation, in Breast, Cell Line, Tumor (PMID 23483119)
- Deferoxamine results in increased histone H3-K4 trimethylation, in HeLa Cells (PMID 21972037)
- Deferoxamine results in decreased histone H3-K9 acetylation, in MCF-7 Cells (PMID 23483119)
- Deferoxamine results in decreased histone H3-K9 acetylation, in Breast, Cell Line, Tumor (PMID 23483119)
- Deferoxamine results in increased histone H3-K9 dimethylation, in Breast, Cell Line, Tumor (PMID 23483119, 23546878)
- Deferoxamine results in increased histone H3-K9 dimethylation, in MCF-7 Cells (PMID 23483119)
- Deferoxamine results in increased histone H3-K9 trimethylation, in MCF-7 Cells (PMID 23483119)
- Deferoxamine results in increased histone H3-K9 trimethylation, in Breast, Cell Line, Tumor (PMID 23483119)
- Deferoxamine inhibits the reaction [Cisplatin results in increased iron import into cell], in Kidney, Kidney Tubules, Cell Line (PMID 39353481)
- Deferoxamine inhibits the reaction [Artesunate results in increased iron ion export across plasma membrane], in Hepatic Stellate Cells, Cell Line (PMID 30551460)
- Deferoxamine results in decreased iron ion export across plasma membrane, in Hepatic Stellate Cells, Cell Line (PMID 30551460)
- Deferoxamine results in increased iron ion export across plasma membrane, in Brain, Cell Line, Tumor (PMID 21750178)
- Deferoxamine results in increased iron ion export across plasma membrane, in MCF-7 Cells (PMID 21750178)
- Deferoxamine results in increased iron ion export across plasma membrane, in Human Umbilical Vein Endothelial Cells (PMID 21750178)
- Deferoxamine inhibits the reaction [[7,8-Dihydro-7,8-dihydroxybenzo(a)pyrene 9,10-oxide affects iron ion homeostasis] which results in increased abundance of Iron], in Neurons, Cell Line, Tumor (PMID 36450496)
- Deferoxamine inhibits the reaction [[Artesunate results in increased lipid catabolic process] which results in increased abundance of Malondialdehyde], in Hepatic Stellate Cells, Cell Line (PMID 30551460)
- Deferoxamine results in decreased lipid catabolic process, in Hepatic Stellate Cells, Cell Line (PMID 30551460)
- [Deferoxamine results in decreased lipid catabolic process] which results in decreased abundance of Malondialdehyde, in Hepatic Stellate Cells, Cell Line (PMID 30551460)
- Deferoxamine inhibits the reaction [[Antimony Potassium Tartrate results in increased abundance of Antimony] which results in increased lipid oxidation], in PC12 Cells (PMID 39954839)
- Deferoxamine inhibits the reaction [[beryllium sulfate results in increased lipid oxidation] which results in increased abundance of Malondialdehyde], in Bronchi, Epithelial Cells, Cell Line, Transformed (PMID 36843388)
- Deferoxamine inhibits the reaction [[bisphenol A results in increased lipid oxidation] which results in increased abundance of Malondialdehyde], in Trophoblasts, Cell Line, Transformed (PMID 38326183)
- Deferoxamine inhibits the reaction [[Firemaster BP-6 results in increased lipid oxidation] which results in increased abundance of Malondialdehyde], in Liver, Cell Line, Transformed (PMID 39934342)
- Deferoxamine inhibits the reaction [[sinpeinine A results in increased lipid oxidation] which results in increased abundance of Malondialdehyde], in HT29 Cells (PMID 39551424)
- Deferoxamine inhibits the reaction [[sinpeinine A results in increased lipid oxidation] which results in increased abundance of Malondialdehyde], in HCT116 Cells (PMID 39551424)
- Deferoxamine inhibits the reaction [beta-lapachone results in increased membrane lipid catabolic process], in Colon, Cell Line, Tumor (PMID 38218311)
- Deferoxamine inhibits the reaction [Cisplatin results in increased membrane lipid catabolic process], in Granulosa Cells, Cell Line, Tumor (PMID 38056807)
- Deferoxamine inhibits the reaction [Iron results in increased membrane lipid catabolic process], in Cell Line, Tumor (PMID 12401952)
- Deferoxamine results in decreased membrane lipid catabolic process, in Blood (PMID 2225430)
- Deferoxamine inhibits the reaction [[Artesunate results in decreased NADP biosynthetic process] which results in decreased abundance of NADP], in Hepatic Stellate Cells, Cell Line (PMID 30551460)
- Deferoxamine results in increased NADP biosynthetic process, in Hepatic Stellate Cells, Cell Line (PMID 30551460)
- [Deferoxamine results in increased NADP biosynthetic process] which results in increased abundance of NADP, in Hepatic Stellate Cells, Cell Line (PMID 30551460)
- Deferoxamine affects negative regulation of cell death, in Granulosa Cells, Cells, Cultured (PMID 24170104)
- Deferoxamine inhibits the reaction [Phosphorus analog results in increased negative regulation of cell migration], in Placenta, Extravillous Trophoblasts, Cell Line (PMID 38653377)
- Deferoxamine inhibits the reaction [isoalantolactone results in increased negative regulation of cell population proliferation], in Esophagus, Epithelial Cells, Cell Line, Tumor (PMID 29800641)
- Deferoxamine affects negative regulation of response to oxidative stress, in Granulosa Cells, Cells, Cultured (PMID 24170104)
- Deferoxamine inhibits the reaction [[Asbestos, Crocidolite affects nitric oxide metabolic process] which results in increased abundance of Nitrites], in A549 Cells, Intracellular Space (PMID 8579364)
- [Glucose co-treated with Deferoxamine] results in increased peptidase activator activity involved in apoptotic process, in Retinal Pigment Epithelium, Cell Line (PMID 33962019)
- Melatonin inhibits the reaction [[Glucose co-treated with Deferoxamine] results in increased peptidase activator activity involved in apoptotic process], in Retinal Pigment Epithelium, Cell Line (PMID 33962019)
- Antineoplastic Agents, Immunological inhibits the reaction [[Deferoxamine co-treated with tert-Butylhydroperoxide] results in increased positive regulation of apoptotic process], in Retinal Pigment Epithelium, Cell Line (PMID 35690295)
- [Deferoxamine co-treated with tert-Butylhydroperoxide] results in increased positive regulation of apoptotic process, in Retinal Pigment Epithelium, Cell Line (PMID 35690295)
- Deferoxamine results in increased positive regulation of apoptotic process, in Osteoblasts, Cell Line, Tumor (PMID 21882223)
- Deferoxamine results in increased positive regulation of apoptotic process, in Retinal Pigment Epithelium, Cell Line (PMID 35690295)
- Indomethacin promotes the reaction [Deferoxamine results in increased positive regulation of apoptotic process], in Osteoblasts, Cell Line, Tumor (PMID 21882223)
- MIR184 mRNA inhibits the reaction [[Deferoxamine co-treated with tert-Butylhydroperoxide] results in increased positive regulation of apoptotic process], in Retinal Pigment Epithelium, Cell Line (PMID 35690295)
- Sulindac promotes the reaction [Deferoxamine results in increased positive regulation of apoptotic process], in Osteoblasts, Cell Line, Tumor (PMID 21882223)
- tert-Butylhydroperoxide promotes the reaction [Deferoxamine results in increased positive regulation of apoptotic process], in Retinal Pigment Epithelium, Cell Line (PMID 35690295)
- Deferoxamine affects positive regulation of autophagy, in Granulosa Cells, Cells, Cultured (PMID 24170104)
- Deferoxamine results in increased positive regulation of autophagy, in Pancreas, Cell Line, Tumor (PMID 24532803)
- NDRG1 protein inhibits the reaction [Deferoxamine results in increased positive regulation of autophagy], in Pancreas, Cell Line, Tumor (PMID 24532803)
- Deferoxamine inhibits the reaction [Humic Substances results in increased positive regulation of cell death], in Human Umbilical Vein Endothelial Cells, Cells, Cultured (PMID 23042718)
- Deferoxamine results in increased positive regulation of cellular response to hypoxia, in Retinal Pigment Epithelium, Cell Line (PMID 35690295)
- Deferoxamine inhibits the reaction [Arsenic Trioxide results in increased positive regulation of ferroptosis], in Brain, Stem Cells, Bone Marrow, Epithelial Cells, Cell Line, Tumor (PMID 38266058)
- Deferoxamine inhibits the reaction [Phosphorus analog results in increased positive regulation of ferroptosis], in Placenta, Extravillous Trophoblasts, Cell Line (PMID 38653377)
- Deferoxamine inhibits the reaction [Arsenic Trioxide results in increased positive regulation of lipid catabolic process], in Brain, Stem Cells, Bone Marrow, Epithelial Cells, Cell Line, Tumor (PMID 38266058)
- Deferoxamine inhibits the reaction [bisphenol A results in increased positive regulation of lipid catabolic process], in Placenta, Chorionic Villi, Extravillous Trophoblasts, Cell Line (PMID 38103660)
- Deferoxamine affects positive regulation of mitotic nuclear division, in Granulosa Cells, Cells, Cultured (PMID 24170104)
- Deferoxamine inhibits the reaction [Acetaldehyde results in increased positive regulation of reactive oxygen species biosynthetic process], in Hep G2 Cells (PMID 35595033)
- Deferoxamine inhibits the reaction [Acetaldehyde results in increased positive regulation of reactive oxygen species biosynthetic process], in Hepatocytes, Cell Line (PMID 35595033)
- Deferoxamine inhibits the reaction [Arsenic Trioxide results in increased positive regulation of reactive oxygen species biosynthetic process], in Brain, Stem Cells, Bone Marrow, Epithelial Cells, Cell Line, Tumor (PMID 38266058)
- Deferoxamine inhibits the reaction [Cisplatin results in increased positive regulation of reactive oxygen species biosynthetic process], in Kidney, Kidney Tubules, Cell Line (PMID 39353481)
- Deferoxamine inhibits the reaction [Ethanol results in increased positive regulation of reactive oxygen species biosynthetic process], in Hep G2 Cells (PMID 35595033)
- Deferoxamine inhibits the reaction [Ethanol results in increased positive regulation of reactive oxygen species biosynthetic process], in Hepatocytes, Cell Line (PMID 35595033)
- Deferoxamine inhibits the reaction [Artesunate results in increased reactive oxygen species biosynthetic process], in Hepatic Stellate Cells, Cell Line (PMID 30551460)
- Deferoxamine inhibits the reaction [Particulate Matter results in increased reactive oxygen species biosynthetic process], in Bronchi, Epithelial Cells (PMID 25673499)
- Deferoxamine inhibits the reaction [Particulate Matter results in increased reactive oxygen species biosynthetic process], in Lung, Cell Line (PMID 26838041)
- Deferoxamine inhibits the reaction [Smoke results in increased reactive oxygen species biosynthetic process], in Lung, Cell Line (PMID 26838041)
- Deferoxamine inhibits the reaction [Zinc Oxide results in increased reactive oxygen species biosynthetic process], in Lung, Cell Line, Tumor (PMID 26838041)
- [Deferoxamine co-treated with 7,8-Dihydro-7,8-dihydroxybenzo(a)pyrene 9,10-oxide] affects reactive oxygen species metabolic process, in Neurons, Cell Line, Tumor (PMID 36450496)
- [[Deferoxamine co-treated with 7,8-Dihydro-7,8-dihydroxybenzo(a)pyrene 9,10-oxide] affects reactive oxygen species metabolic process] which results in increased abundance of Malondialdehyde, in Neurons, Cell Line, Tumor (PMID 36450496)
- [[Deferoxamine co-treated with 7,8-Dihydro-7,8-dihydroxybenzo(a)pyrene 9,10-oxide] affects reactive oxygen species metabolic process] which results in increased abundance of Reactive Oxygen Species, in Neurons, Cell Line, Tumor (PMID 36450496)
- Deferoxamine inhibits the reaction [[7,8-Dihydro-7,8-dihydroxybenzo(a)pyrene 9,10-oxide affects reactive oxygen species metabolic process] which results in increased abundance of Malondialdehyde], in Neurons, Cell Line, Tumor (PMID 36450496)
- Deferoxamine inhibits the reaction [[7,8-Dihydro-7,8-dihydroxybenzo(a)pyrene 9,10-oxide affects reactive oxygen species metabolic process] which results in increased abundance of Reactive Oxygen Species], in Neurons, Cell Line, Tumor (PMID 36450496)
- Deferoxamine inhibits the reaction [[beryllium sulfate affects reactive oxygen species metabolic process] which results in increased abundance of Reactive Oxygen Species], in Bronchi, Epithelial Cells, Cell Line, Transformed, Intracellular Space (PMID 36843388)
- Deferoxamine inhibits the reaction [[bisphenol A affects reactive oxygen species metabolic process] which results in increased abundance of Reactive Oxygen Species], in Trophoblasts, Cell Line, Transformed (PMID 38326183)
- Deferoxamine inhibits the reaction [[Cisplatin affects reactive oxygen species metabolic process] which results in increased abundance of Reactive Oxygen Species], in Granulosa Cells, Cell Line, Tumor (PMID 38056807)
- Deferoxamine inhibits the reaction [[Coal Ash affects reactive oxygen species metabolic process] which results in increased abundance of Reactive Oxygen Species], in Bronchi, Epithelial Cells, Cell Line, Transformed (PMID 21626191)
- Deferoxamine inhibits the reaction [Ethacrynic Acid results in increased reactive oxygen species metabolic process], in HCT116 Cells (PMID 25817893)
- Deferoxamine inhibits the reaction [sinpeinine A results in increased reactive oxygen species metabolic process], in HT29 Cells (PMID 39551424)
- Deferoxamine inhibits the reaction [sinpeinine A results in increased reactive oxygen species metabolic process], in HCT116 Cells (PMID 39551424)
- Deferoxamine inhibits the reaction [[Trabectedin affects reactive oxygen species metabolic process] which results in increased abundance of Reactive Oxygen Species], in A549 Cells (PMID 36396105)
- Deferoxamine affects regulation of iron ion transmembrane transport, in Cell Line, Tumor (PMID 10397746)
- [Deferoxamine affects regulation of iron ion transmembrane transport] which affects the abundance of Iron, in Cell Line, Tumor (PMID 10397746)
- Deferoxamine affects regulation of mitochondrial membrane potential, in Colon, Cell Line, Tumor, Caco-2 Cells (PMID 19515424)
- Deferoxamine inhibits the reaction [[Antimony Potassium Tartrate results in increased abundance of Antimony] which affects regulation of mitochondrial membrane potential], in PC12 Cells, Mitochondria (PMID 39954839)
- Deferoxamine inhibits the reaction [Asbestos, Amosite affects regulation of mitochondrial membrane potential], in Lung, Cell Line, Tumor (PMID 12540492)
- Deferoxamine inhibits the reaction [Paraquat affects regulation of mitochondrial membrane potential], in A549 Cells, Mitochondria (PMID 37507096)
- Deferoxamine inhibits the reaction [Doxorubicin results in increased release of cytochrome c from mitochondria], in HCT116 Cells, Mitochondria (PMID 34126102)
- Deferoxamine inhibits the reaction [[Glutathione co-treated with Iron] results in increased response to oxidative stress], in U937 Cells (PMID 12030366)
- Deferoxamine inhibits the reaction [Iron results in increased response to oxidative stress], in Cell Line, Tumor (PMID 12401952)
- [Deferoxamine co-treated with 7,8-Dihydro-7,8-dihydroxybenzo(a)pyrene 9,10-oxide] results in decreased superoxide dismutase activity, in Neurons, Cell Line, Tumor (PMID 36450496)
- Deferoxamine inhibits the reaction [7,8-Dihydro-7,8-dihydroxybenzo(a)pyrene 9,10-oxide results in decreased superoxide dismutase activity], in Neurons, Cell Line, Tumor (PMID 36450496)
- Deferoxamine affects thiamine import across plasma membrane, in Colon, Epithelial Cells, Cell Line (PMID 34998824)
- [Deferoxamine affects thiamine import across plasma membrane] which results in decreased import of Thiamine, in Colon, Epithelial Cells, Cell Line (PMID 34998824)
- Deferoxamine affects thiamine pyrophosphate transmembrane transport, in Colon, Epithelial Cells, Cell Line (PMID 34998824)
- [Deferoxamine affects thiamine pyrophosphate transmembrane transport] which results in decreased import of Thiamine Pyrophosphate, in Colon, Epithelial Cells, Cell Line (PMID 34998824)
